Phosphatidylcholine Biosynthesis PC(9M5/11M5) (SMP0030319, PW031201)

Organism: Homo sapiens
Category: Metabolite Pathway / Metabolic

Summary
Phosphatidylcholines (PC) are a class of phospholipids that incorporate a phosphocholine headgroup into a diacylglycerol backbone. They are the most abundant phospholipid in eukaryotic cell membranes and has both structural and signalling roles. In eukaryotes, there exist two phosphatidylcholine biosynthesis pathways: the Kennedy pathway and the methylation pathway. The Kennedy pathway begins with the direct phosphorylation of free choline into phosphocholine followed by conversion into CDP-choline and subsequently phosphatidylcholine. It is the major synthesis route in animals. The methylation pathway involves the 3 successive methylations of phosphatidylethanolamine to form phosphatidylcholine. The first reaction of the Kennedy pathway involves the cytosol-localized enzyme choline/ethanolamine kinase catalyzing the conversion of choline into phosphocholine. Second, choline-phosphate cytidylyltransferase, localized to the endoplasmic reticulum membrane, catalyzes the conversion of phosphocholine to CDP-choline. Last, choline/ethanolaminephosphotransferase catalyzes phosphatidylcholine biosynthesis from CDP-choline. It requires either magnesium or manganese ions as cofactors. A parallel Kennedy pathway forms phosphatidylethanolamine from ethanolamine - the only difference being a different enzyme, ethanolamine-phosphate cytidylyltransferase, catalyzing the second step. Phosphatidylethanolamine is also synthesized from phosphatidylserine in the mitochondrial membrane by phosphatidylserine decarboxylase. Phosphatidylethanolamine funnels into the methylation pathway in which phosphatidylethanolamine N-methyltransferase (PEMT) then catalyzes three sequential N-methylation steps to convert phosphatidylethanolamine to phosphatidylcholine. PEMT uses S-adenosyl-L-methionine as a methyl donor.

Reactions
1. Ethanolamine + Adenosine triphosphate => Adenosine diphosphate + Hydrogen Ion + O-Phosphoethanolamine; catalyst: Choline kinase alpha (CHKA); EC 2.7.1.82
2. Cytidine triphosphate + O-Phosphoethanolamine => CDP-Ethanolamine + Pyrophosphate; catalyst: Ethanolamine-phosphate cytidylyltransferase (PCYT2); EC 2.7.7.14
3. DG(9M5/11M5/0:0) + CDP-Ethanolamine => Cytidine monophosphate + PE(9M5/11M5); catalyst: Choline/ethanolaminephosphotransferase 1 (CEPT1)
4. PE(9M5/11M5) + S-Adenosylmethionine => S-Adenosylhomocysteine + PE-NMe(9M5/11M5); catalyst: Phosphatidylethanolamine N-methyltransferase (PEMT)
5. PE-NMe(9M5/11M5) + S-Adenosylmethionine => S-Adenosylhomocysteine + PE-NMe2(9M5/11M5); catalyst: Phosphatidylethanolamine N-methyltransferase (PEMT); EC 2.1.1.71
6. PE-NMe2(9M5/11M5) + S-Adenosylmethionine => PC(9M5/11M5) + S-Adenosylhomocysteine; catalyst: Phosphatidylethanolamine N-methyltransferase (PEMT); EC 2.1.1.71
7. Choline + Adenosine triphosphate => Adenosine diphosphate + Phosphorylcholine; catalyst: Choline kinase alpha (CHKA)
8. Cytidine triphosphate + Phosphorylcholine => CDP-Choline + Pyrophosphate; catalyst: Choline-phosphate cytidylyltransferase A (PCYT1A); EC 2.7.7.15
9. DG(9M5/11M5/0:0) + CDP-Choline => Cytidine monophosphate + PC(9M5/11M5) + Hydrogen Ion; catalyst: Choline/ethanolaminephosphotransferase 1 (CEPT1)
10. PS(9M5/11M5) => PE(9M5/11M5) + Carbon dioxide; catalyst: Phosphatidylserine decarboxylase proenzyme (PISD)

Proteins
Phosphatidylethanolamine N-methyltransferase (PEMT, Q9UBM1); Phosphatidylserine decarboxylase proenzyme (PISD, Q9UG56); Ethanolamine-phosphate cytidylyltransferase (PCYT2, Q99447); Choline/ethanolaminephosphotransferase 1 (CEPT1, Q9Y6K0); Choline kinase alpha (CHKA, P35790); Choline-phosphate cytidylyltransferase A (PCYT1A, P49585)

Metabolites
Adenosine diphosphate; Adenosine triphosphate; CDP-Choline; CDP-Ethanolamine; Carbon dioxide; Choline; Cytidine monophosphate; Cytidine triphosphate; DG(9M5/11M5/0:0); Ethanolamine; Hydrogen Ion; O-Phosphoethanolamine; PC(9M5/11M5); PE(9M5/11M5); PE-NMe(9M5/11M5); PE-NMe2(9M5/11M5); PS(9M5/11M5); Phosphorylcholine; Pyrophosphate; S-Adenosylhomocysteine; S-Adenosylmethionine

References
PMID 19915674, PMID 22791820, PMID 10893425, PMID 24387990, PMID 24387991, PMID 7918629, PMID 9083101, PMID 14702039